Organism: Rattus norvegicus
Source: CORUM 5.0

Subunits:
1. Grin1
2. Grin2a

Complex: NMDA receptor complex (Grin1, Grin2a) heterotetramer